MROH7 (Homo sapiens): relations recorded in Comparative Toxicogenomics Database

MROH7 is affected by Resveratrol [PMID 23557933]; aflatoxin B1 [PMID 27153756]; benzo[a]pyrene [PMID 27901495]; benzo[e]pyrene [PMID 30157460]; dioxygen [PMID 26516004]; fonofos [PMID 22847954]; formaldehyde [PMID 27905399]; methapyrilene [PMID 30157460]; parathion [PMID 22847954]; silicon dioxide [PMID 25895662]; sunitinib [PMID 31533062]; terbufos [PMID 22847954]; triclosan [PMID 30510588].